MNXR173878: lupanine:cytochrome c-oxidoreductase (17-hydroxylating)

Reaction: Lupanine + 2 Cytochrome c3 + H2O = 17-Hydroxylupanine + 2 H(+) + 2 Cytochrome c2
Mass and charge balanced.
Compounds:
- Lupanine (MNXM1371491; seedM:cpd07658), C15H25N2O, charge 1, SMILES O=C1CCC[C@@H]2[C@@H]3C[C@@H](CN12)[C@@H]1CCCC[NH+]1C3
- Cytochrome c3 (MNXM731953; seedM:cpd00109), C42H42FeN8O8S2*4, charge -1, SMILES [*]NC(=O)[C@H](CSC(C)C1=C(C)C2=N/C1=C\C1=C(C)C(CCC(=O)[O-])=C3/C=C4\N=C(/C=C5/C(C)=C(C(C)SC[C@H](NC([*])=O)C(=O)N[*])/C(=C/2)N5[Fe+]N13)C(C)=C4CCC(=O)[O-])NC([*])=O
- H2O (WATER; mnx:WATER), H2O, charge 0, SMILES [H]O[H]
- 17-Hydroxylupanine (MNXM1371830; seedM:cpd21466), C15H25N2O2, charge 1, SMILES O=C1CCC[C@@H]2[C@@H]3C[C@@H](CN12)[C@@H]1CCCC[NH+]1C3O
- H(+) (MNXM1; mnx:PROTON), H, charge 1, SMILES [H+]
- Cytochrome c2 (MNXM731962; seedM:cpd00110), C42H42FeN8O8S2*4, charge -2, SMILES [*]NC(=O)[C@H](CSC(C)C1=C(C)C2=N/C1=C\C1=C(C)C(CCC(=O)[O-])=C3/C=C4\N=C(/C=C5/C(C)=C(C(C)SC[C@H](NC([*])=O)C(=O)N[*])/C(=C/2)N5[Fe]N13)C(C)=C4CCC(=O)[O-])NC([*])=O
EC numbers: 1.17.2.2 (lupanine 17-hydroxylase (cytochrome c))

The same reaction in each source database:
- ModelSEED rxn16778 (lupanine:cytochrome c-oxidoreductase (17-hydroxylating); R09938): H2O + 2 Cytochrome c3+ + Lupanine = 2 H+ + 2 Cytochrome c2+ + 17-Hydroxylupanine
